Pathway figure: Exocytic signal conferred by PI signaling and regulation of the actin cytoskeleton
Paper: A Phosphatidylinositol-Transfer Protein and Phosphatidylinositol-4-phosphate 5-Kinase Control Cdc42 to Regulate the Actin Cytoskeleton and Secretory Pathway in Yeast. Liat Yakir-Tamang, et al. Mol Biol Cell. 2009 Aug 1;20(15):3583-3597. PMC2719576, F8

Caption: The exocytic signal conferred by PI signaling and regulation of the actin cytoskeleton. Sfh5, a nonclassical PITP, delivers PI to the PM via the (actin- and myosin-dependent) secretory pathway (1). Upon SNARE-mediated vesicle fusion at the PM (2), Sfh5 delivers PI to the PI 4-kinase and PI(4)P 5-kinase (e.g., Stt4 and Mss4) to generate PI(4,5)P2 (3). PI(4,5)P2 in turn regulates three activation paths that converge on the actin cytoskeleton and secretory pathway (4–6). One path consists of a Cdc42-dependent signaling pathway (4) that regulates polarity establishment and actin organization to perpetuate exocytosis until budding is completed. A second path involves the recruitment of the GEF for Rho proteins, Rom2, by PI(4,5)P2, resulting in activation of the Rho1 signaling pathway (5). Rho1 then activates Pkc1 to regulate a mitogen-activated protein kinase cascade that leads to the up-regulation of genes involved in cell wall integrity, as well as actin organization. Finally, recent studies suggest that certain exocyst components (e.g., Sec3) interact with Rho family GTPases (e.g., Rho3) and are recruited to membranes in a PI(4,5)P2-dependent manner (6). This may control exocyst assembly at the site of exocytosis and facilitate secretion, among other possible functions (i.e., cortical ER delivery and anchoring). Alone, PI(4,5)P2-mediated Cdc42 and Rho activation should stabilize the polarized actin cytoskeleton and, in turn, maintain both integrity of secretory pathway and facilitate further Sfh5-mediated PI delivery to the cell surface.
